# arsenate detoxification II (glutaredoxin) (PWY-4621)

Organism: Pseudomonas aeruginosa PAO1
Source: PAMDB

## Proteins
probable arsenate reductase (PA0950)

## Metabolites
H+; arsenate; arsenite; H2O